methionine sulfoxide
Mus musculus, Comparative Toxicogenomics Database, MeSH C013111

Effects on cell and tissue processes:
- Metformin inhibits the reaction [[[sodium arsenate results in increased abundance of Arsenic] which affects amino acid metabolic process] which results in decreased abundance of methionine sulfoxide], in Plasma (PMID 37759824)
- Resveratrol inhibits the reaction [[[sodium arsenate results in increased abundance of Arsenic] which affects amino acid metabolic process] which results in decreased abundance of methionine sulfoxide], in Plasma (PMID 37759824)
- [[sodium arsenate results in increased abundance of Arsenic] which affects amino acid metabolic process] which results in decreased abundance of methionine sulfoxide, in Plasma (PMID 37759824)
